Thsd1 (MGI:MGI:1929096)
GO-CAM causal activity model. Organism: Mus musculus.

Annotated activities:
- Thsd1 acts causally upstream of or within hematopoietic progenitor cell differentiation [genetic interaction: PMID 16455951]
Other statements:
- Thsd1 (located in cell periphery) [direct assay: PMID 16455951]
- Thsd1 (located in cell surface) [direct assay: PMID 16455951]
- Thsd1 (located in cytoplasm) [direct assay: PMID 16455951]